Proposed mechanism of PDGF signaling in the lens epithelial cells
Control of PDGF-induced reactive oxygen species (ROS) generation and signal transduction in human lens epithelial cells. Kate Chao-Wei Chen, et al. Mol Vis. 2007;13:374-387. PMC2633485, F8

The proposed mechanism of PDGF signaling in the lens epithelial cells. The solid line indicates the known or published pathway and the dashed line represents proposed new pathway. In the figure, EGF denotes Epidermal growth factor, GPCR indicates G protein coupled receptor, PI3K indicates phosphatidyl inositol-3-kinase, cPLA2 denotes cytosolic phospholipase 2, PL indicates Phospholipid, AA denotes Arachidonic acid, PKC indicates protein kinase C, and ROS denotes Reactive oxygen species.

Automatic matches of the figure's words to Homo sapiens gene names (unchecked): EGFR, GRB2, SRC
